benzyloxycarbonyl-isoleucyl-glutamyl-threonyl-aspartic acid fluoromethyl ketone (part 2 of 2)
Homo sapiens, Comparative Toxicogenomics Database, MeSH C403753

- benzyloxycarbonyl-isoleucyl-glutamyl-threonyl-aspartic acid fluoromethyl ketone inhibits the reaction [Niflumic Acid promotes the reaction [ciglitazone results in increased cleavage of PARP1 protein]] (PMID 21067863)
- benzyloxycarbonyl-isoleucyl-glutamyl-threonyl-aspartic acid fluoromethyl ketone inhibits the reaction [N,N-dimethylphytosphingosine results in increased cleavage of PARP1 protein] (PMID 19481559)
- benzyloxycarbonyl-isoleucyl-glutamyl-threonyl-aspartic acid fluoromethyl ketone inhibits the reaction [Ursodeoxycholic Acid results in increased cleavage of PARP1 protein] (PMID 21362627)
- benzyloxycarbonyl-isoleucyl-glutamyl-threonyl-aspartic acid fluoromethyl ketone inhibits the reaction [Bortezomib results in increased cleavage of PRKDC protein] (PMID 12393500)
- benzyloxycarbonyl-isoleucyl-glutamyl-threonyl-aspartic acid fluoromethyl ketone inhibits the reaction [alpha-Tocopherol analog results in increased expression of TNFRSF10B protein] (PMID 20686688)
- benzyloxycarbonyl-isoleucyl-glutamyl-threonyl-aspartic acid fluoromethyl ketone analog results in decreased susceptibility to [Genistein co-treated with TNFSF10 protein] (PMID 19497411)
- benzyloxycarbonyl-isoleucyl-glutamyl-threonyl-aspartic acid fluoromethyl ketone inhibits the reaction [[Valproic Acid co-treated with Decitabine] results in increased susceptibility to TNFSF10 protein] (PMID 21771726)
- benzyloxycarbonyl-isoleucyl-glutamyl-threonyl-aspartic acid fluoromethyl ketone inhibits the reaction [Bortezomib results in increased phosphorylation of TP53 protein] (PMID 12393500)

Effects on cell and tissue processes:
- benzyloxycarbonyl-isoleucyl-glutamyl-threonyl-aspartic acid fluoromethyl ketone inhibits the reaction [Cadmium affects apoptotic DNA fragmentation], in U937 Cells (PMID 10970901)
- benzyloxycarbonyl-isoleucyl-glutamyl-threonyl-aspartic acid fluoromethyl ketone affects the reaction [Arsenic Trioxide promotes the reaction [Ethacrynic Acid results in increased apoptotic process]], in HL-60 Cells (PMID 23082001)
- benzyloxycarbonyl-isoleucyl-glutamyl-threonyl-aspartic acid fluoromethyl ketone affects the reaction [Organometallic Compounds results in increased apoptotic process], in HL-60 Cells (PMID 18760261)
- benzyloxycarbonyl-isoleucyl-glutamyl-threonyl-aspartic acid fluoromethyl ketone inhibits the reaction [3-methyladenine promotes the reaction [ABT-737 promotes the reaction [Celecoxib results in increased apoptotic process]]], in HT29 Cells (PMID 20104024)
- benzyloxycarbonyl-isoleucyl-glutamyl-threonyl-aspartic acid fluoromethyl ketone inhibits the reaction [5-methylselenylmethyl-2'-deoxyuridine results in increased apoptotic process], in HL-60 Cells (PMID 22002103)
- benzyloxycarbonyl-isoleucyl-glutamyl-threonyl-aspartic acid fluoromethyl ketone inhibits the reaction [5-phenylselenylmethyl-2'-deoxyuridine results in increased apoptotic process], in HL-60 Cells (PMID 22002103)
- benzyloxycarbonyl-isoleucyl-glutamyl-threonyl-aspartic acid fluoromethyl ketone inhibits the reaction [Aminolevulinic Acid analog results in increased apoptotic process], in Mouth, Cell Line, Tumor (PMID 21138480)
- benzyloxycarbonyl-isoleucyl-glutamyl-threonyl-aspartic acid fluoromethyl ketone inhibits the reaction [[Amiodarone co-treated with TNFSF10] results in increased apoptotic process], in Neuroglia, Cell Line, Tumor (PMID 21292685)
- benzyloxycarbonyl-isoleucyl-glutamyl-threonyl-aspartic acid fluoromethyl ketone inhibits the reaction [catechol results in increased apoptotic process], in K562 Cells (PMID 23776099)
- benzyloxycarbonyl-isoleucyl-glutamyl-threonyl-aspartic acid fluoromethyl ketone inhibits the reaction [Celecoxib results in increased apoptotic process], in HeLa Cells (PMID 15197583)
- benzyloxycarbonyl-isoleucyl-glutamyl-threonyl-aspartic acid fluoromethyl ketone inhibits the reaction [ciglitazone promotes the reaction [Niflumic Acid results in increased apoptotic process]], in Lung, Cell Line, Tumor (PMID 21067863)
- benzyloxycarbonyl-isoleucyl-glutamyl-threonyl-aspartic acid fluoromethyl ketone inhibits the reaction [Fingolimod Hydrochloride results in increased apoptotic process], in Brain, Cell Line, Tumor (PMID 25939952)
- benzyloxycarbonyl-isoleucyl-glutamyl-threonyl-aspartic acid fluoromethyl ketone inhibits the reaction [Flavonols results in increased apoptotic process], in U937 Cells (PMID 28235426)
- benzyloxycarbonyl-isoleucyl-glutamyl-threonyl-aspartic acid fluoromethyl ketone inhibits the reaction [Flavonols results in increased apoptotic process], in Blood, Cell Line, Tumor (PMID 28235426)
- benzyloxycarbonyl-isoleucyl-glutamyl-threonyl-aspartic acid fluoromethyl ketone inhibits the reaction [hydroquinone results in increased apoptotic process], in K562 Cells (PMID 23776099)
- benzyloxycarbonyl-isoleucyl-glutamyl-threonyl-aspartic acid fluoromethyl ketone inhibits the reaction [hydroxyhydroquinone results in increased apoptotic process], in K562 Cells (PMID 23776099)
- benzyloxycarbonyl-isoleucyl-glutamyl-threonyl-aspartic acid fluoromethyl ketone inhibits the reaction [[methylselenic acid co-treated with Tamoxifen] results in increased apoptotic process], in Mammary Glands, Human, Cell Line, Tumor (PMID 18790785)
- benzyloxycarbonyl-isoleucyl-glutamyl-threonyl-aspartic acid fluoromethyl ketone inhibits the reaction [methylselenic acid results in increased apoptotic process], in Mammary Glands, Human, Cell Line, Tumor (PMID 18790785)
- benzyloxycarbonyl-isoleucyl-glutamyl-threonyl-aspartic acid fluoromethyl ketone inhibits the reaction [Mitomycin results in increased apoptotic process], in Breast, Cell Line, Tumor (PMID 12181741)
- benzyloxycarbonyl-isoleucyl-glutamyl-threonyl-aspartic acid fluoromethyl ketone inhibits the reaction [Niflumic Acid promotes the reaction [ciglitazone results in increased apoptotic process]], in Lung, Cell Line, Tumor (PMID 21067863)
- benzyloxycarbonyl-isoleucyl-glutamyl-threonyl-aspartic acid fluoromethyl ketone inhibits the reaction [nimesulide results in increased apoptotic process], in Lung, Cell Line, Tumor (PMID 19360361)
- benzyloxycarbonyl-isoleucyl-glutamyl-threonyl-aspartic acid fluoromethyl ketone inhibits the reaction [Omeprazole analog results in increased apoptotic process], in Neutrophils (PMID 18336733)
- benzyloxycarbonyl-isoleucyl-glutamyl-threonyl-aspartic acid fluoromethyl ketone inhibits the reaction [[Oxaliplatin co-treated with Ursodeoxycholic Acid] results in increased apoptotic process], in Hep G2 Cells (PMID 19728331)
- benzyloxycarbonyl-isoleucyl-glutamyl-threonyl-aspartic acid fluoromethyl ketone inhibits the reaction [[Pemetrexed co-treated with Cisplatin] results in increased apoptotic process], in Epithelium, Cell Line, Tumor (PMID 19351772)
- benzyloxycarbonyl-isoleucyl-glutamyl-threonyl-aspartic acid fluoromethyl ketone inhibits the reaction [Phenol results in increased apoptotic process], in K562 Cells (PMID 23776099)
- benzyloxycarbonyl-isoleucyl-glutamyl-threonyl-aspartic acid fluoromethyl ketone inhibits the reaction [[Quercetin results in increased susceptibility to TNFSF10 protein] which results in increased apoptotic process], in B-Lymphocytes, Cell Line, Tumor (PMID 21933852)
- benzyloxycarbonyl-isoleucyl-glutamyl-threonyl-aspartic acid fluoromethyl ketone inhibits the reaction [Ursodeoxycholic Acid results in increased apoptotic process], in Stomach, Cell Line, Tumor (PMID 21362627)
- benzyloxycarbonyl-isoleucyl-glutamyl-threonyl-aspartic acid fluoromethyl ketone inhibits the reaction [Valproic Acid promotes the reaction [Cladribine results in increased apoptotic process]], in B-Lymphocytes, Tumor Cells, Cultured (PMID 19006566)
- benzyloxycarbonyl-isoleucyl-glutamyl-threonyl-aspartic acid fluoromethyl ketone inhibits the reaction [Valproic Acid promotes the reaction [fludarabine results in increased apoptotic process]], in B-Lymphocytes, Tumor Cells, Cultured (PMID 19006566)
- benzyloxycarbonyl-isoleucyl-glutamyl-threonyl-aspartic acid fluoromethyl ketone inhibits the reaction [Valproic Acid results in increased apoptotic process], in B-Lymphocytes, Tumor Cells, Cultured (PMID 19006566)
- benzyloxycarbonyl-isoleucyl-glutamyl-threonyl-aspartic acid fluoromethyl ketone promotes the reaction [benzyloxycarbonyl-leucyl-glutamyl-histidyl-aspartic acid fluoromethyl ketone inhibits the reaction [Aminolevulinic Acid analog results in increased apoptotic process]], in Mouth, Cell Line, Tumor (PMID 21138480)
- benzyloxycarbonyl-isoleucyl-glutamyl-threonyl-aspartic acid fluoromethyl ketone promotes the reaction [Celecoxib results in decreased apoptotic process], in Cervix Uteri, Cell Line, Tumor (PMID 15197583)
- [benzyloxycarbonyl-isoleucyl-glutamyl-threonyl-aspartic acid fluoromethyl ketone results in decreased activity of CASP8 protein] inhibits the reaction [TNFSF10 protein results in increased apoptotic process], in Prostate, Cell Line, Tumor (PMID 11212279)
- benzyloxycarbonyl-leucyl-glutamyl-histidyl-aspartic acid fluoromethyl ketone promotes the reaction [benzyloxycarbonyl-isoleucyl-glutamyl-threonyl-aspartic acid fluoromethyl ketone inhibits the reaction [Aminolevulinic Acid analog results in increased apoptotic process]], in Mouth, Cell Line, Tumor (PMID 21138480)
- benzyloxycarbonyl-isoleucyl-glutamyl-threonyl-aspartic acid fluoromethyl ketone affects the reaction [CRABP2 protein affects cell population proliferation], in Ovary, Cell Line, Tumor (PMID 38493911)
- benzyloxycarbonyl-isoleucyl-glutamyl-threonyl-aspartic acid fluoromethyl ketone inhibits the reaction [demethoxyfumitremorgin C results in decreased cell population proliferation], in Prostate, Cell Line, Tumor (PMID 28359723)
- benzyloxycarbonyl-isoleucyl-glutamyl-threonyl-aspartic acid fluoromethyl ketone inhibits the reaction [3,4-dimethylmethcathinone results in decreased cellular metabolic process], in Neurons, Cell Line, Tumor (PMID 32382956)
- benzyloxycarbonyl-isoleucyl-glutamyl-threonyl-aspartic acid fluoromethyl ketone inhibits the reaction [artenimol results in decreased cellular metabolic process], in Esophagus, Cell Line, Tumor (PMID 34655567)
- benzyloxycarbonyl-isoleucyl-glutamyl-threonyl-aspartic acid fluoromethyl ketone inhibits the reaction [Glycyrrhizic Acid results in decreased cellular metabolic process], in Cervix Uteri, Cell Line, Tumor (PMID 35844403)
- benzyloxycarbonyl-isoleucyl-glutamyl-threonyl-aspartic acid fluoromethyl ketone inhibits the reaction [mephedrone results in decreased cellular metabolic process], in Neurons, Cell Line, Tumor (PMID 32382956)
- benzyloxycarbonyl-isoleucyl-glutamyl-threonyl-aspartic acid fluoromethyl ketone inhibits the reaction [Acrolein promotes the reaction [Zidovudine results in increased cellular response to DNA damage stimulus]], in Hep G2 Cells (PMID 27238871)
- benzyloxycarbonyl-isoleucyl-glutamyl-threonyl-aspartic acid fluoromethyl ketone inhibits the reaction [Zidovudine results in increased cellular response to DNA damage stimulus], in Hep G2 Cells (PMID 27238871)
- benzyloxycarbonyl-isoleucyl-glutamyl-threonyl-aspartic acid fluoromethyl ketone results in decreased cellular response to DNA damage stimulus, in Hep G2 Cells (PMID 27238871)
- benzyloxycarbonyl-isoleucyl-glutamyl-threonyl-aspartic acid fluoromethyl ketone inhibits the reaction [casticin results in increased negative regulation of cell population proliferation], in Mouth, Cell Line, Tumor (PMID 29098808)
- benzyloxycarbonyl-isoleucyl-glutamyl-threonyl-aspartic acid fluoromethyl ketone inhibits the reaction [2,3-dihydroquinolin-4(1H)-one analog results in increased positive regulation of apoptotic process], in HL-60 Cells (PMID 32109484)
- benzyloxycarbonyl-isoleucyl-glutamyl-threonyl-aspartic acid fluoromethyl ketone inhibits the reaction [Antineoplastic Agents results in increased positive regulation of apoptotic process], in T-Lymphocytes, Cell Line, Tumor (PMID 22010212)
- benzyloxycarbonyl-isoleucyl-glutamyl-threonyl-aspartic acid fluoromethyl ketone inhibits the reaction [Antineoplastic Agents results in increased positive regulation of apoptotic process], in B-Lymphocytes, Cell Line, Tumor (PMID 22010212)
- benzyloxycarbonyl-isoleucyl-glutamyl-threonyl-aspartic acid fluoromethyl ketone inhibits the reaction [borrelidin results in increased positive regulation of apoptotic process], in Human Umbilical Vein Endothelial Cells (PMID 14563161)
- benzyloxycarbonyl-isoleucyl-glutamyl-threonyl-aspartic acid fluoromethyl ketone inhibits the reaction [Cyclophosphamide metabolite results in increased positive regulation of apoptotic process], in T-Lymphocytes, Cell Line, Tumor (PMID 22010212)
- benzyloxycarbonyl-isoleucyl-glutamyl-threonyl-aspartic acid fluoromethyl ketone inhibits the reaction [Cyclophosphamide metabolite results in increased positive regulation of apoptotic process], in B-Lymphocytes, Cell Line, Tumor (PMID 22010212)
- benzyloxycarbonyl-isoleucyl-glutamyl-threonyl-aspartic acid fluoromethyl ketone inhibits the reaction [dioscin results in increased positive regulation of apoptotic process], in Hep G2 Cells (PMID 29990575)
- benzyloxycarbonyl-isoleucyl-glutamyl-threonyl-aspartic acid fluoromethyl ketone inhibits the reaction [Doxorubicin results in increased positive regulation of apoptotic process], in T-Lymphocytes, Cell Line, Tumor (PMID 22010212)
- benzyloxycarbonyl-isoleucyl-glutamyl-threonyl-aspartic acid fluoromethyl ketone inhibits the reaction [Doxorubicin results in increased positive regulation of apoptotic process], in B-Lymphocytes, Cell Line, Tumor (PMID 22010212)
- benzyloxycarbonyl-isoleucyl-glutamyl-threonyl-aspartic acid fluoromethyl ketone inhibits the reaction [Etoposide results in increased positive regulation of apoptotic process], in T-Lymphocytes, Cell Line, Tumor (PMID 22010212)
- benzyloxycarbonyl-isoleucyl-glutamyl-threonyl-aspartic acid fluoromethyl ketone inhibits the reaction [Plant Extracts results in increased positive regulation of apoptotic process], in K562 Cells (PMID 24534064)
- benzyloxycarbonyl-isoleucyl-glutamyl-threonyl-aspartic acid fluoromethyl ketone inhibits the reaction [Thioguanine results in increased positive regulation of apoptotic process], in T-Lymphocytes, Cell Line, Tumor (PMID 22010212)
- benzyloxycarbonyl-isoleucyl-glutamyl-threonyl-aspartic acid fluoromethyl ketone inhibits the reaction [TNFSF10 protein results in increased positive regulation of apoptotic process], in T-Lymphocytes, Cell Line, Tumor (PMID 22010212)
- benzyloxycarbonyl-isoleucyl-glutamyl-threonyl-aspartic acid fluoromethyl ketone inhibits the reaction [Vincristine results in increased positive regulation of apoptotic process], in B-Lymphocytes, Cell Line, Tumor (PMID 22010212)
- benzyloxycarbonyl-isoleucyl-glutamyl-threonyl-aspartic acid fluoromethyl ketone inhibits the reaction [CBLC137 results in increased positive regulation of cell death], in Hep G2 Cells (PMID 37995810)
- benzyloxycarbonyl-isoleucyl-glutamyl-threonyl-aspartic acid fluoromethyl ketone affects the reaction [[[CRABP2 protein affects the susceptibility to olaparib] which affects reactive oxygen species metabolic process] which affects the abundance of Reactive Oxygen Species], in Ovary, Cell Line, Tumor (PMID 38493911)
